Pathway figure: Impairment of the cardiac ejection fraction by blocking dopamine D2 receptors induced by long-acting injectable antipsychotic treatment
Paper: Impairment of the cardiac ejection fraction by blocking dopamine D2 receptors induced by long-acting injectable antipsychotic treatment. Liana Dehelean, et al. Rom J Morphol Embryol. 2021 Apr-Jun;62(2):497-508. PMC8848266, F9

Caption: Mechanisms of dopamine D2 receptor involvement in hypodopaminergic state induced by antipsychotic therapy. Ach: Acetylcholine; CBF: Cerebral blood flow; DRD2: Dopamine receptor D2; EPS: Extrapyramidal symptoms; LC: Locus coeruleus; NA: Noradrenaline; NBM: Nucleus basalis of Meynert; SVD: Small vessel disease; TIP: Tuberoinfundibular pathway
